Organism: Homo sapiens
Source: UniProt location, location

Members (43):
ALDOB, BBS1, BBS2, BBS4, BBS5, BBS7, BBS9, CCDC112, CCDC13, CCDC14, CCDC15, CCDC18, CCDC57, CCDC61, CCDC66, CEP131, CEP20, CEP290, CEP63, CEP72, CFAP263, CFAP53, CSTPP1, DZIP1, FAM184A, KIAA0753, LRRC49, MCRS1, MIB1, ODF2L, OFD1, PARD6A, PCM1, SPAG5, SSX2IP, TBC1D31, TEX9, TPGS1, TPGS2, TTC8, WDR90, WRAP73, ZMYND10

Category: Centriolar satellite